Organism: Afipia carboxidovorans (strain ATCC 49405 / DSM 1227 / KCTC 32145 / OM5) (Oligotropha carboxidovorans)

Sub-pathway: CoA from (R)-pantothenate
Step 1 of 5: Pantothenate kinase, gene coaA (OCAR_4401), UniProt B6JCG7, EC 2.7.1.33
  (R)-pantothenate + ATP = (R)-4'-phosphopantothenate + ADP + H(+) [RHEA:16373]
  Location: Cytoplasm
  Evidence for the pathway: by sequence model
Step 4 of 5: Phosphopantetheine adenylyltransferase, gene coaD (OCAR_6231), UniProt B6JFC5, EC 2.7.7.3
  (R)-4'-phosphopantetheine + ATP + H(+) = 3'-dephospho-CoA + diphosphate [RHEA:19801]
  Cofactors: Mg(2+)
  Location: Cytoplasm
  Function: Reversibly transfers an adenylyl group from ATP to 4'-phosphopantetheine, yielding dephospho-CoA (dPCoA) and pyrophosphate.
  Evidence for the pathway: by sequence model

Pathway: coenzyme A biosynthesis (cofactor biosynthesis) in Afipia carboxidovorans (strain ATCC 49405 / DSM 1227 / KCTC 32145 / OM5) (Oligotropha carboxidovorans).
